OptFlux repository model AraGEM: Arginine and proline metabolism
Organism: Arabidopsis thaliana
27 reactions and 29 genes.

1. adenosylmethionine decarboxylase family protein, EC 4.1.1.50
   S-Adenosyl-L-methionine → S-Adenosylmethioninamine + CO2_c  (cytosol)
   Genes: SAMDC [AT3G02470] or AT3G25570 or AT5G15950 or BUD2 [AT5G18930]

2. 2,3-biphosphoglycerate-independent phosphoglycerate mutase family protein / phosphoglyceromutase family protein, EC 4.1.1.-
   4-Guanidinobutanal + CO2_c ⇌ 2-Oxoarginine  (cytosol)
   Genes: AT4G09520

3. Carbon-dioxide:ammonia ligase, EC 6.3.4.16
   2 ATP_c + NH3_c + CO2_c + H2O_c ⇌ 2 ADP_c + Orthophosphate_c + Carbamoyl phosphate  (cytosol)
   Genes: CARB [AT1G29900]

4. ornithine carbamoyltransferase, chloroplast / ornithine transcarbamylase / OTCase (OTC), EC 2.1.3.3
   Carbamoyl phosphate + L-Ornithine_c ⇌ Orthophosphate_c + L-Citrulline_c  (cytosol)
   Genes: OTC [AT1G75330] Closed in the default model.

5. arginosuccinate synthase family, EC 6.3.4.5
   ATP_c + L-Citrulline_c + L-Aspartate_c ⇌ AMP_c + Pyrophosphate_c + N-(L-Arginino)succinate  (cytosol)
   Genes: AT4G24830

6. arginyl-tRNA synthetase, putative / arginine--tRNA ligase, putative, EC 6.1.1.19
   ATP_c + L-Arginine + tRNA(Arg)_c ⇌ AMP_c + Pyrophosphate_c + L-Arginyl-tRNA(Arg)_c  (cytosol)

7. argininosuccinate lyase (AtArgH), EC 4.3.2.1
   N-(L-Arginino)succinate ⇌ Fumarate + L-Arginine  (cytosol)
   Genes: AT5G10920

8. arginase, putative, EC 3.5.3.1
   L-Arginine + H2O_c ⇌ L-Ornithine_c + Urea  (cytosol)
   Genes: ARGAH1 [AT4G08900]

9. ornithine--oxo-acid aminotransferase (ornithine aminotransferase/ornithine ketoacid aminotransferase), putative, EC 2.6.1.13
   L-Ornithine_c + 2-Oxoglutarate_c ⇌ L-Glutamate 5-semialdehyde + L-Glutamate_c  (cytosol)

10. L-Glutamate 5-semialdehyde:NAD+ oxidoreductase, EC 1.5.1.12
   L-Glutamate 5-semialdehyde + NAD+ + H2O_c ⇌ L-Glutamate_c + NADH + H+_c  (cytosol)
   Genes: NF

11. pyrroline-5-carboxylate reductase, EC 1.5.1.2
   L-Proline + NAD+ ⇌ (S)-1-Pyrroline-5-carboxylate + NADH + H+_c  (cytosol)
   Genes: P5CR [AT5G14800]

12. pyrroline-5-carboxylate reductase, EC 1.5.1.2
   L-1-Pyrroline-3-hydroxy-5-carboxylate + NADH + H+_c → trans-4-Hydroxy-L-proline + NAD+  (cytosol)
   Genes: P5CR [AT5G14800]

13. non enzymatic reaction
   L-Glutamate 5-semialdehyde ⇌ (S)-1-Pyrroline-5-carboxylate  (cytosol)
   Genes: NF

14. glutamate dehydrogenase, putative, EC 1.4.1.2, 1.4.1.3
   L-Glutamate_c + NAD+ + H2O_c → 2-Oxoglutarate_c + NH3_c + NADH + H+_c  (cytosol)
   Genes: GDH3 [AT3G03910] or GDH2 [AT5G07440] or GDH1 [AT5G18170]

15. oxidoreductase, 2OG-Fe(II) oxygenase family protein, EC 1.14.11.2
   L-Proline + 2-Oxoglutarate_c + Oxygen_c → trans-4-Hydroxy-L-proline + Succinate_c + CO2_c  (cytosol)
   Genes: AT3G28480

16. aspartate aminotransferase, cytoplasmic isozyme 2 / transaminase A (ASP4), EC 2.6.1.23
   L-erythro-4-Hydroxyglutamate + 2-Oxoglutarate_c → D-4-Hydroxy-2-oxoglutarate + L-Glutamate_c  (cytosol)

17. copper amine oxidase, putative, EC 1.4.3.10, 1.4.3.22
   Putrescine + Oxygen_c + H2O_c ⇌ 4-Aminobutanal + NH3_c + H2O2  (cytosol)

18. aldehyde dehydrogenase, mitochondrial (ALDH3), EC 1.2.1.3
   4-Aminobutanal + NADP+ + H2O_c → 4-Aminobutanoate + NADPH  (cytosol)
   Genes: ALDH2B7 [AT1G23800] or ALDH7B4 [AT1G54100] or ALDH2B4 [AT3G48000] or ALDH3I1 [AT4G34240]

19. arginine decarboxylase 1 (SPE1) (ARGDC), EC 4.1.1.19
   L-Arginine → Agmatine + CO2_c  (cytosol)
   Genes: ADC1 [AT2G16500] or ADC2 [AT4G34710]

20. spermidine synthase 1 (SPDSYN1) / putrescine aminopropyltransferase 1, EC 2.5.1.16
   S-Adenosylmethioninamine + Putrescine → 5'-Methylthioadenosine + Spermidine  (cytosol)
   Genes: SPDS1 [AT1G23820] or SPDS2 [AT1G70310]

21. glutamate dehydrogenase, putative, mitochondrial, EC 1.4.1.2, 1.4.1.4
   L-Glutamate_m + NAD+ + H2O_m → 2-Oxoglutarate_m + NH3_m + NADH + H+_m  (mitochondrion)
   Genes: AT1G51720

22. ornithine carbamoyltransferase, chloroplast / ornithine transcarbamylase / OTCase (OTC), EC 2.1.3.3
   Carbamoyl phosphate + L-Ornithine_m ⇌ Orthophosphate_m + L-Citrulline_m  (mitochondrion)
   Genes: OTC [AT1G75330]

23. aldehyde dehydrogenase, mitochondrial (ALDH3), EC 1.2.1.3
   N4-Acetylaminobutanal + NAD+ + H2O_c → 4-Acetamidobutanoate + NADH + H+_c  (cytosol)
   Genes: ALDH2B7 [AT1G23800] or ALDH7B4 [AT1G54100] or ALDH2B4 [AT3G48000] or ALDH3I1 [AT4G34240]

24. Carbon-dioxide:ammonia ligase, EC 6.3.4.16
   2 ATP_p + NH3_p + CO2_p + H2O_p ⇌ 2 ADP_p + Orthophosphate_p + Carbamoyl phosphate  (plastid)
   Genes: CARB [AT1G29900] Closed in the default model.

25. ornithine carbamoyltransferase, chloroplast / ornithine transcarbamylase / OTCase (OTC), EC 2.1.3.3
   Carbamoyl phosphate + L-Ornithine_p ⇌ Orthophosphate_p + L-Citrulline_p  (plastid)
   Genes: OTC [AT1G75330]

26. proline iminopeptidase, EC 3.4.11.5
   Peptide + H2O_c → L-Proline + Peptide  (cytosol)
   Genes: PIP [AT2G14260] or LAP1 [AT2G24200] or AT4G30910

27. tRNA synthetase class II (G, H, P and S) family protein, EC 6.1.1.15
   ATP_c + L-Proline + tRNA(Pro)_c → AMP_c + Pyrophosphate_c + L-Prolyl-tRNA(Pro)_c  (cytosol)
   Genes: OVA6 [AT5G52520]